# Cryopyrin-Associated Periodic Syndromes
Organism: Homo sapiens
Source: DisGeNet, disease

Members (4):
- MME, NLRC4, NLRP3, PLCG2